Reaction: galactitol:NAD+ 2-oxidoreductase
KEGG reaction R02928

Equation
Galactitol + NAD+ <=> D-Tagatose + NADH + H+

Compounds
* NAD+ (C00003, C21H28N7O14P2)
* NADH (C00004, C21H29N7O14P2)
* H+ (C00080, H)
* D-Tagatose (C00795, C6H12O6)
* Galactitol (C01697, C6H14O6)

Substrate-product pairs
* NAD+ / NADH (RC00001)
* D-Tagatose / Galactitol (RC00102)

Pathways
* Galactose metabolism (map00052)
* Metabolic pathways (map01100)

Enzymes
* galactitol 2-dehydrogenase (EC 1.1.1.16)

Orthologs
* galactitol 2-dehydrogenase / sorbitol dehydrogenase (gdh, sorbD, K21620)

Cross-references
* RHEA: 20688
